Organism: Streptococcus thermophilus (strain CNRZ 1066)

Member: Glycerol-3-phosphate dehydrogenase [NAD(P)+], gene gpsA (str1832), UniProt Q5LXY7, EC 1.1.1.94
  dihydroxyacetone phosphate + NADH + H(+) => sn-glycerol 3-phosphate + NAD(+) [RHEA:11092]
  dihydroxyacetone phosphate + NADPH + H(+) => sn-glycerol 3-phosphate + NADP(+) [RHEA:11096]
  Location: Cytoplasm
  Function: Catalyzes the reduction of the glycolytic intermediate dihydroxyacetone phosphate (DHAP) to sn-glycerol 3-phosphate (G3P), the key precursor for phospholipid synthesis.
  Evidence for the pathway: by sequence model

Pathway: glycerophospholipid metabolism (membrane lipid metabolism) in Streptococcus thermophilus (strain CNRZ 1066).
